# Monodechloroaminopyrrolnitrin
KEGG compound C21110

[Properties]
Formula: C10H9ClN2
Exact mass: 192.0454
Mol weight: 192.64

[Reactions]
7-Chloro-L-tryptophan + Oxygen <=> Monodechloroaminopyrrolnitrin + CO2 + 2 H2O (R11105)
Monodechloroaminopyrrolnitrin + FADH2 + Cl- + Oxygen + H+ <=> Aminopyrrolnitrin + FAD + 2 H2O (R11106, EC 1.14.19.-)

[Pathways]
Staurosporine biosynthesis (map00404)
Metabolic pathways (map01100)
Biosynthesis of secondary metabolites (map01110)

[Modules]
Pyrrolnitrin biosynthesis, tryptophan => pyrrolnitrin (M00790)

[Cross-references]
PubChem: 312642079
